NatB N-alpha-acetyltransferase complex
Organism: Drosophila melanogaster
Complex Portal accession: CPX-2335

N(alpha)-acetyltransferases responsible for the covalent attachment of an acetyl group (CH3CO) to the free alpha-amino group (NH3+) at the N-terminal end of a polypeptide, one of the most common co-translational modifications. This changes the electrostatic properties of proteins and therefore protein function, stability and localization. NatB is responsible for the acetylation of methionine-acidic/hydrophilic N-termini (Met-Asp-, Met-Asn-, Met-Glu-, and Met-Gln-). Required for normal cell cycle progression.

Gene Ontology: NatB complex (GO:0031416); peptide alpha-N-acetyltransferase activity (GO:0004596)

Components:
- Naa20A (UniProt M9PI14)
- psidin (Phagocyte signaling-impaired protein, UniProt Q9VDQ7)

EC: 2.3.1.254
Rhea reactions: RHEA:50488, RHEA:50492, RHEA:50480, RHEA:50484
Evidence: biological system reconstruction evidence based on inference from background scientific knowledge used in manual assertion (ECO:0005547)
References: PMID 26861501, PMID 23152593